Type: microRNA
Organism: Homo sapiens

Targets:
[this microRNA] represses the expression of GNAI1 by post transcriptional regulation. PMID 23691483

Regulator: hsa-miR-320c
Identifier: URS0000010D30_9606